MNXR151799: taurine:ferricytochrome-c oxidoreductase (deaminating)

Reaction: 2 H(+) + sulfoacetaldehyde + NH4(+) + 2 Cytochrome c2 = taurine + 2 Cytochrome c3 + H2O
Mass and charge balanced.
EC numbers: 1.4.2.-

The same reaction in each source database:
- ModelSEED rxn01234 (taurine:ferricytochrome-c oxidoreductase (deaminating); R01685; Taurine:ferricytochrome-c oxidoreductase (deaminating)): H2O + 2 Cytochrome c3+ + Taurine = NH3 + 2 H+ + 2 Cytochrome c2+ + Sulfoacetaldehyde
